# Abnormal thyroid hormone metabolism
KEGG disease H01186
Category: Endocrine and metabolic disease

Abnormal thyroid hormone metabolism (THMA) is a disorder associated with an inherited selenocysteine (Sec) incorporation defect, caused by mutations in SECISBP2 (also called SBP2). Because SBP2 is epistatic to selenoprotein synthesis, these defects have a generalized effect on selenoproteins.

Genes:
- (THMA1) SECISBP2 (SECIS binding protein 2)
- (THMA2) DIO1 (iodothyronine deiodinase 1)

Pathways:
- Thyroid hormone signaling pathway (hsa04919)

Classification:
- Human diseases in ICD-11 classification > 05 Endocrine, nutritional or metabolic diseases > Endocrine diseases > Disorders of the thyroid gland or thyroid hormones system > 5A00  Hypothyroidism

Cross-references:
- ICD-11: 5A00.0
- MeSH: C566454
- OMIM: 619855 609698

References:
- Dumitrescu AM et al. Mutations in SECISBP2 result in abnormal thyroid hormone metabolism. Nat Genet 37:1247-52 (2005) PMID:16228000 [SECISBP2]
- Franca MM et al. Human Type 1 Iodothyronine Deiodinase (DIO1) Mutations Cause Abnormal Thyroid Hormone Metabolism. Thyroid 31:202-207 (2021) PMID:32718224 [DIO1]
